Left side:
- a 5'-end triphospho-guanosine-ribonucleotide-snRNA: GENERIC:15221; reactive part 5'-triphospho-guanosine-ribonucleotide residue (CHEBI:138278)
- S-adenosyl-L-methionine [S-adenosyl-L-methionine zwitterion]: CHEBI:59789; formula C15H23N6O5S, charge 1; SMILES C[S+](CC[C@H]([NH3+])C(=O)[O-])C[C@H]1O[C@@H](n2cnc3c(N)ncnc32)[C@H](O)[C@@H]1O
Right side:
- a 5'-end methyltriphosphate-guanosine-ribonucleotide-snRNA: GENERIC:15220; reactive part 5'-methyltriphosphate-guanosine-ribonucleotide residue (CHEBI:142789)
- S-adenosyl-L-homocysteine [S-adenosyl-L-homocysteine zwitterion]: CHEBI:57856; formula C14H20N6O5S, charge 0; SMILES Nc1ncnc2c1ncn2[C@@H]1O[C@H](CSCC[C@H]([NH3+])C(=O)[O-])[C@@H](O)[C@H]1O
Reaction SMILES (left to right): *O[C@H]1[C@@H](O)[C@H](*)O[C@@H]1COP(=O)([O-])O[C@H]1[C@@H](O)[C@H](N2/C=N\C3=C2N=C(N)NC3=O)O[C@@H]1COP(=O)([O-])OP(=O)([O-])OP(=O)([O-])[O-].C[S+](CC[C@H]([NH3+])C(=O)[O-])C[C@H]1O[C@@H](N2C=NC3=C2N=CN=C3N)[C@H](O)[C@@H]1O>>*O[C@H]1[C@@H](O)[C@H](*)O[C@@H]1COP(=O)([O-])O[C@H]1[C@@H](O)[C@H](N2/C=N\C3=C2N=C(N)NC3=O)O[C@@H]1COP(=O)([O-])OP(=O)([O-])OP(=O)([O-])OC.NC1=NC=NC2=C1N=CN2[C@@H]1O[C@H](CSCC[C@H]([NH3+])C(=O)[O-])[C@@H](O)[C@H]1O
Status: approved, chemically balanced.

Enzymes curated in Swiss-Prot (4 proteins, 4 organisms):
- Homo sapiens (Human): MEPCE, 7SK snRNA methylphosphate capping enzyme (Q7L2J0; physiological direction left-to-right; experimental; PMID:17643375, PMID:19906723, PMID:30559425)
- Danio rerio (Zebrafish) (Brachydanio rerio): mepce, 7SK snRNA methylphosphate capping enzyme (A3KQ55; physiological direction left-to-right; by similarity)
- Drosophila melanogaster (Fruit fly): bin3, 7SK snRNA methylphosphate capping enzyme bin3 (Q7K480; physiological direction left-to-right; by similarity)
- Mus musculus (Mouse): Mepce, 7SK snRNA methylphosphate capping enzyme (Q8K3A9; physiological direction left-to-right; by similarity)

Literature: PMID:17643375, PMID:24360279

These participants make up RHEA:58780: a 5'-end triphospho-guanosine-ribonucleotide-snRNA + S-adenosyl-L-methionine = a 5'-end methyltriphosphate-guanosine-ribonucleotide-snRNA + S-adenosyl-L-homocysteine
